# N-Acetyl-D-glucosaminyldiphosphoundecaprenol
KEGG compound C01289
Also called: N-Acetyl-D-glucosaminyldiphospho-ditrans,octacis-undecaprenol; N-Acetyl-alpha-D-glucosaminyl-diphospho-ditrans,octacis-undecaprenol; Lipid I

[Properties]
* Formula: C63H105NO12P2
* Exact mass: 1129.7112
* Mol weight: 1130.45

[Reactions]
* UDP-N-acetyl-D-mannosaminouronate + N-Acetyl-D-glucosaminyldiphosphoundecaprenol <=> N-Acetyl-beta-D-mannosaminuronosyl-(1->4)-N-acetyl-alpha-D-glucosaminyl-diphospho-ditrans,octacis-undecaprenol + UDP (R04477, EC 2.4.1.180)
* UDP-N-acetyl-D-mannosamine + N-Acetyl-D-glucosaminyldiphosphoundecaprenol <=> UDP + N-Acetyl-beta-D-mannosaminyl-1,4-N-acetyl-D-glucosaminyldiphosphoundecaprenol (R05566, EC 2.4.1.187)
* UDP-glucose + N-Acetyl-D-glucosaminyldiphosphoundecaprenol <=> UDP + beta-D-Glucosyl-1,4-N-acetyl-D-glucosaminyldiphosphoundecaprenol (R06047, EC 2.4.1.188)
* UDP-D-glucose + N-Acetyl-D-glucosaminyldiphosphoundecaprenol <=> UDP + beta-D-Glucosyl-1,4-N-acetyl-D-glucosaminyldiphosphoundecaprenol (R06062, EC 2.4.1.188)
* UDP-N-acetyl-alpha-D-glucosamine + di-trans,poly-cis-Undecaprenyl phosphate <=> N-Acetyl-D-glucosaminyldiphosphoundecaprenol + UMP (R08856, EC 2.7.8.33)
* UDP-alpha-D-galactose + N-Acetyl-D-glucosaminyldiphosphoundecaprenol <=> UDP + beta-D-Gal-(1->3)-alpha-D-GlcNAc-diphospho-ditrans,octacis-undecaprenol (R10432, EC 2.4.1.303)
* UDP-alpha-D-galactose + N-Acetyl-D-glucosaminyldiphosphoundecaprenol <=> UDP + beta-D-Gal-(1->4)-alpha-D-GlcNAc-diphospho-ditrans,octacis-undecaprenol (R10433, EC 2.4.1.304)
* UDP-glucose + N-Acetyl-D-glucosaminyldiphosphoundecaprenol <=> UDP + beta-D-Glc-(1->3)-alpha-D-GlcNAc-diphospho-ditrans,octacis-undecaprenol (R10434, EC 2.4.1.305)
* N-Acetyl-D-glucosaminyldiphosphoundecaprenol <=> N-Acetyl-alpha-D-galactosaminyl-diphospho-ditrans,octacis-undecaprenol (R10554, EC 5.1.3.26)
* UDP-alpha-D-galactose + N-Acetyl-D-glucosaminyldiphosphoundecaprenol <=> UDP + alpha-D-Gal-(1->3)-alpha-D-GlcNAc-diphospho-ditrans,octacis-undecaprenol (R11599, EC 2.4.1.343)
* GDP-mannose + N-Acetyl-D-glucosaminyldiphosphoundecaprenol <=> GDP + alpha-D-Mannosyl-(1->3)-N-acetyl-alpha-D-glucosaminyl-diphospho-ditrans,octacis-undecaprenol (R11937, EC 2.4.1.348)

[Pathways]
* Teichoic acid biosynthesis (map00552)

[Classification]
* Lipids > PR  Prenol lipids > PR03 Polyprenols > PR0303 Bactoprenol diphosphates

[Comment]
* Same as: G13164

[Cross-references]
* PubChem: 4508
* NIKKAJI: J2.732.416I
